Pathway figure: 4-alkyl-L-(Dehydro)proline biosynthesis in actinobacteria involves N-terminal nucleophile-hydrolase activity of Gamma-glutamyltranspeptidase homolog for C-C bond cleavage
Paper: 4-alkyl-L-(Dehydro)proline biosynthesis in actinobacteria involves N-terminal nucleophile-hydrolase activity of γ-glutamyltranspeptidase homolog for C-C bond cleavage. Guannan Zhong, et al. Nat Commun. 2017;8:16109. PMC5519988, F1

Caption: (a) Representative ALDP (highlighted in red)-containing natural products. (b) Common biosynthetic steps (differentiated in colour) during the formation of various ALDP residues.
